Betaine biosynthesis via choline pathway in Danio rerio (Zebrafish) (Brachydanio rerio)

Class: Amine and polyamine biosynthesis

Sub-pathway: betaine from betaine aldehyde
Step 1 of 1: Alpha-aminoadipic semialdehyde dehydrogenase, gene aldh7a1, UniProt A0A8M1PLI9, EC 1.2.1.31, 1.2.1.3, 1.2.1.8
  nonanal + NAD(+) + H2O => nonanoate + NADH + 2 H(+) [RHEA:69759]
  (S)-2-amino-6-oxohexanoate + NAD(+) + H2O => L-2-aminoadipate + NADH + 2 H(+) [RHEA:12308] PMID:29053735, PMID:29061647
  betaine aldehyde + NAD(+) + H2O => glycine betaine + NADH + 2 H(+) [RHEA:15305]
  an aldehyde + NAD(+) + H2O => a carboxylate + NADH + 2 H(+) [RHEA:16185]
  hexanal + NAD(+) + H2O => hexanoate + NADH + 2 H(+) [RHEA:67276]
  octanal + NAD(+) + H2O => octanoate + NADH + 2 H(+) [RHEA:44100]
  (E)-non-2-enal + NAD(+) + H2O => (E)-non-2-enoate + NADH + 2 H(+) [RHEA:69767]
  (E)-4-hydroxynon-2-enal + NAD(+) + H2O => (E)-4-hydroxynon-2-enoate + NADH + 2 H(+) [RHEA:67248]
  malonaldehyde + NAD(+) + H2O => 3-oxopropanoate + NADH + 2 H(+) [RHEA:67252]
  Location: [Isoform 1]: Mitochondrion. [Isoform 2]: Cytoplasm, cytosol. Cell membrane. Golgi apparatus membrane. Nucleus
  Evidence for the pathway: experimental (PMID:29053735, PMID:29061647)
